phytol salvage pathway

Organisms with evidence: Arabidopsis thaliana col
Source: MetaCyc

Steps:
1. phytol + CTP => H+ + phytyl monophosphate + CDP (EC 2.7.1.182; RXN-7683)
   enzyme: phytol kinase [Arabidopsis thaliana], encoded by VTE5 (At5g04490); located in chloroplast membrane
2. phytyl monophosphate + a nucleoside triphosphate => phytyl diphosphate + a nucleoside diphosphate (EC 2.7.4.-; RXN-7763)
   enzyme: phytyl monophosphate kinase, gene not recorded; activated by UTP, GTP, CTP, ATP

Genes (1): VTE5

Identifier: PWY-5107
Synonyms: phytyl-PP biosynthesis (from phytol); phytyl-diphosphate biosynthesis (from phytol)
Pathway class: Diterpenoid Biosynthesis
Linked pathways: phytyl diphosphate -> vitamin E biosynthesis (tocopherols) -> phylloquinol biosynthesis; phytol -> chlorophyll a degradation I
Expected taxonomic range: Magnoliopsida
References: PMID 16306049

Summary:
General Background

During senescence chlorophyll is degraded by chlorophyllase. This results in the release of large amounts of chlorophyllide and phytol. Although the degradation pathway of chlorophyllide (see chlorophyll a degradation I) has been the subject of a number of studies, the fate of phytol is not so clear. It has been shown that chlorophyll degradation is linked to vitamin E biosynthesis (tocopherols) during senescence, prompting the hypothesis that phytol released from chlorophyll might be channeled into tocopherol synthesis via a salvage pathway [Rise89, Peisker89]. Feeding experiments of Arabidopsis seedlings with radioactive phytol have indeed shown that, besides chlorophyll, free phytol is incorporated into tocopherol and a variety of undefined lipid esters [PMID 16306049]. Moreover, although it is unlikely that large amounts of phytol released from chlorophyll degradation be incorporated into phylloquinone, this compound was nevertheless identified as a product of phytol recycling along with the other lipid esters [PMID 16306049].

Enzymatic steps: Although both enzyme activities required for this pathway (phytol kinase and phytyl-P kinase activities) have been detected in plants, only the enzymes catalyzing the phytol kinase reaction has been isolated: a mutant involved in tocopherol biosynthesis in Arabidopsis (vte5-1) has been shown to be affected in phytyl-P formation. The gene affected by the mutation was subsequently shown to encode a protein with phytol kinase activity when heterologously expressed in Escherichia coli.
